Proposed mechanism for fatty acid-mediated modulation of endothelial cell activation induced by TNFA
The Role of Fatty Acids and Caveolin-1 in TNF-α-Induced Endothelial Cell Activation. Lei Wang, et al. Metabolism. ;57(10):1328-1339. PMC3349996, F8

Proposed mechanism for fatty acid-mediated modulation of endothelial cell activation induced by TNFα. Omega-6 or omega-3 fatty acids can differentially modulate TNFα-induced up-regulation of caveolin-1 and the activation of TNFR-1 mediated signaling pathway, which includes induction of oxidative stress (ROS), p38 MAPK, NF-κB and COX-2. TNF-α induced cell signaling and PGE2 production are further enhanced by linoleic acid but blocked by α-linolenic acid. Finally, targeted knockdown of caveolin-1 completely abrogates TNF-α-induced PGE2 production, indicating that caveolin-1 plays a mechanistic role in TNF-α-induced endothelial cell activation and modification by dietary fatty acids.

Automatic matches of the figure's words to Homo sapiens gene names (unchecked): MAPK12, MAPK11, MAPK9, MAPK13, NFKB1, MAPK8, MAPK14, CAV1, TNF, MAPK3, MAPK1, TNFRSF1A, MAPK10
